MicroRNAs Are Key Molecules Involved in the Gene Regulation Network of Colorectal Cancer
MicroRNAs Are Key Molecules Involved in the Gene Regulation Network of Colorectal Cancer. Fangfang Yang, et al. Front Cell Dev Biol. 2022;10:828128. PMC9023807, F3

MiRNAs regulate Ras-Raf-MAPK and PI3K/AKT signaling pathways in CRC. Several studies have demonstrated that miRNAs target the key molecules in the MAPK signaling pathway (RAS, RAF, ERK, MEK5, ELK1 etc.). The diversity of alterations in the PI3K/AKT signaling pathway (p110, p85, AKT, PTEN, etc.) provides multiple molecular targets for therapy and raises the challenge of CRC. This figure summarizes that some significant miRNAs are involved in CRC progression by targeting critical molecules in MAPK and PI3K/AKT signaling pathway. miR, microRNA; PI3K, phosphatidylinositol 3-kinase; PTEN, phosphatase and tensin homolog; GSK3β, Glycogen Synthase Kinase 3 Beta; RASA1, RAS P21 Protein Activator 1; TCF, T-cell factor.

Possible Homo sapiens genes, matched automatically to the figure's text: RAF1, PIK3CA, GSK3B, PTEN
Possible Mus musculus genes, matched automatically to the figure's text: Raf1, ras, Gsk3b, Pten
